EC 2.5.1.47: cysteine synthase (BRENDA) (part 2 of 14)
Reaction: O-acetyl-L-serine + hydrogen sulfide = L-cysteine + acetate

Protein (continued):
- Cs1 (Q6STL6); Nicotiana plumbaginifolia [Liszewska 2005]
- CS26 (O22682); Arabidopsis thaliana [Gotor 2013]
- CSaseLP (Q767A2) (isoform CsaseLP); Spinacia oleracea [Noda 2016]
- Cy-OAS-TL (W5S3I4) (gene Cy-OAS-TL); Leucaena leucocephala [Yafuso 2014]
- cysK (E5LPF4); Lacticaseibacillus casei [Bogicevic 2012]
- cysK (P0A1E3) (gene cysK); Salmonella enterica subsp. enterica serovar Typhimurium [Campanini 2015]
- cysK (P0A1E3) (subsp. enterica serovar Typhimurium); Salmonella enterica [Tian 2010, Spyrakis 2013a]
- cysK (P0A1E3), cysM (P29848); Salmonella enterica subsp. enterica serovar Typhimurium [Chattopadhyay 2007, Spyrakis 2013b]
- cysK (P0A1E3), cysM (P29848) (cysK (P0A1E3): CysK; gene cysK; cysM (P29848): CysM; gene cysM); Salmonella enterica subsp. enterica serovar Typhimurium [Benoni 2016]
- cysK (P0A1E3), cysM (P29848) (cysK (P0A1E3): isoform CysK; cysM (P29848): isoform CysM); Salmonella enterica subsp. enterica serovar Typhimurium [Franko 2018, Magalhaes 2018]
- cysK (P0A1E3), cysM (P29848) (cysK (P0A1E3): isozyme OASS-A; cysM (P29848): isozyme OASS-B); Salmonella enterica subsp. enterica serovar Typhimurium, Salmonella enterica subsp. enterica serovar Typhimurium ATCC 700720 [Pieroni 2016]
- cysK (P0ABK5); Escherichia coli, Escherichia coli K12 [Benoni 2017a, Benoni 2017b]
- cysK (P0ABK5) (gene cysK); Escherichia coli [Campanini 2015]
- cysK (P37887) (gene cysK); Bacillus subtilis [Campanini 2015]
- cysK (P45040); Haemophilus influenzae [Salsi 2010b, Spyrakis 2013a, Campanini 2015]
- cysK (P45040) (CysK; gene cysK); Haemophilus influenzae [Benoni 2016]
- cysK (Q2PZM5); Azospirillum brasilense, Azospirillum brasilense Sp7 [Ramirez 2006]
- cysK1 (P9WP55); Mycobacterium tuberculosis, Mycobacterium tuberculosis H37Rv [Jean Kumar 2013, Campanini 2015, Poyraz 2013]
- cysK2 (Q79FV4) (isoform CysK2); Mycobacterium tuberculosis, Mycobacterium tuberculosis ATCC 25618 [Brunner 2017]
- cysl-1 (Q93244) (gene cysK); Caenorhabditis elegans [Campanini 2015]
- cysl-2 (O45679) (gene cysl-2 or K10H10.2, and gene GYY4137); Caenorhabditis elegans [Qabazard 2013]
- cysl-2 (O45679), cysl-1 (Q93244) (cysl-2 (O45679): isoform CysL-2, bifunctional enzyme, cf. EC 4.4.1.9; cysl-1 (Q93244): isoform CysL-1); Caenorhabditis elegans [Burton 2020]
- cysM (P16703); Escherichia coli [Feldman-Salit 2009]
- cysM (P16703) (cysM (P16703): isoenzyme CysM); Escherichia coli [Claus 2005]
- cysO (Q9YBL2); Aeropyrum pernix [Nakamura 2012]
- cysteine synthase type II (O15635), CL6EHI_060340 (Q401L7); Entamoeba histolytica [Mori 2015]
- dcsD (D2Z027); Streptomyces lavendulae, Streptomyces lavendulae ATCC 11924 [Uda 2013, Uda 2015]
- IPF_3084 (A8YBP8), cysK (A8YBS4) (IPF_3084 (A8YBP8): gene cysK2, IPF_3084, or CAO86589; cysK (A8YBS4): gene cysK1, IPF_2058, or cao86616); Microcystis aeruginosa [Lu 2014]
- LBRM_35_3820 (A4HPM6); Leishmania braziliensis, Leishmania braziliensis MHOM/BR/75/M2904 [Romero 2015]
- MCSA1 (F5HTD7); Mimosa pudica [Harun-Ur-Rashid 2018]
- O15570; Entamoeba histolytica [Chinthalapudi 2008, Nagpal 2012]
- O81154, O81155; Solanum tuberosum [Riemenschneider 2005]
- OAS-TL1 (A3RM03) (gene cysK); Glycine max [Campanini 2015]
- OAS-TL1 (A3RM03), OAS-TL2 (A3RM04), OAS-TL6 (A3RM05), OAS-TL7 (A3RM06), OAS-TL3 (A5YT86), OAS-TL4 (A5YT88); Glycine max [Zhang 2008b]
- OAS-TL7 (A3RM06); Glycine max [Ning 2010]
- OASA1 (P47998); Arabidopsis thaliana [Feldman-Salit 2009]
- OASA1 (P47998) (Ler-0 and Col-0, isozyme OASTL-A1, gene OASA); Arabidopsis thaliana [Tahir 2013]
- OASA1 (P47998) (gene cysK); Arabidopsis thaliana [Campanini 2015]
- OASA1 (P47998), OASB (P47999), OASC (Q43725) (OASA1 (P47998): gene OASA1; OASB (P47999): gene OASB1; OASC (Q43725): gene OASC1); Arabidopsis thaliana [Birke 2013]
- OASB (P47999); Arabidopsis thaliana [Mueller 2017]
- OASC (Q43725) (isozyme OAS-TL C; gene OASC); Arabidopsis thaliana [Wawrzynska 2013]
- OASS (G1C2I2); Leishmania donovani [Singh 2016, Singh 2017]
- Os01g0290600 (Q5JNT6) (cf. EC 4.4.1.28); Oryza sativa Japonica Group [Shen 2019]
- Q84IF9; Geobacillus stearothermophilus [Omura 2003]
- Q8W1A0; Glycine max [Kumaran 2009]
- Q8W1A0 (cytosolic isoform); Glycine max [Chronis 2003]
- RCS1 (Q9XEA6); Oryza sativa [Yamaguchi 2006]
- RCS3 (Q9XEA8); Oryza sativa Japonica Group [Wang 2020]
- TVAG_547520 (A2GMG5); Trichomonas vaginalis [Singh 2013]

Reaction and mechanism:
- O-acetyl-L-serine + hydrogen sulfide = L-cysteine + acetate (geometric model of reaction, comparison isoenzyme CysK); Escherichia coli [Claus 2005]
- O-acetyl-L-serine + hydrogen sulfide = L-cysteine + acetate (identification and spectral characterization of the external aldimine of the reaction, mechanism); Salmonella enterica subsp. enterica serovar Typhimurium [Schnackerz 1995]
- O-acetyl-L-serine + hydrogen sulfide = L-cysteine + acetate (mechanism); Spinacia oleracea, Salmonella enterica subsp. enterica serovar Typhimurium [Rolland 1996, Tai 1993]
- O-acetyl-L-serine + hydrogen sulfide = L-cysteine + acetate (mechanism interpreted in structural context, conformational changes during catalysis); Salmonella enterica subsp. enterica serovar Typhimurium [Burkhard 1998]
- O-acetyl-L-serine + hydrogen sulfide = L-cysteine + acetate (mechanism of reverse reaction); Escherichia coli [Flint 1996]
- O-acetyl-L-serine + hydrogen sulfide = L-cysteine + acetate (mechanism similar to those of other pyridoxal enzymes); Saccharomyces cerevisiae [Yamagata 1976a]
- O-acetyl-L-serine + hydrogen sulfide = L-cysteine + acetate (model of reaction mechanism); Synechococcus sp. [Diessner 1981]
- O-acetyl-L-serine + hydrogen sulfide = L-cysteine + acetate (ping-pong bi-bi mechanism); Escherichia coli [Nakamura 2015]

Natural substrates and products:
- cysteine synthase CysB is the only isoform of physiological importance in Aspergillus nidulans. Starvation-induced cysteine synthase activity is under control of cross-pathway regulation; Aspergillus nidulans [Brzywczy 2007]
- enzyme is induced in leaves exposed to salt stress. The results suggest that the plant enzyme is responding to the salt stress by inducing cysteine biosynthesis as a protection against high ion concentrations; Arabidopsis thaliana [Romero 2001]
- model of a dynamic cysteine synthesis system with regulatory function; Arabidopsis thaliana [Wirtz 2004]
- stopped-flow fluorescence spectroscopy is used to characterize the interaction of serine acetyltransferase with OASS and in the presence of the physiological regulators cysteine and bisulfide. Cysteine synthase assembly occurs via a two-step mechanism involving rapid formation of an encounter complex between the two enzymes, followed by a slow conformational change. The conformational change likely results from the closure of the active site of OASS upon binding of the serine acetyltransferase C-terminal peptide. Bisulfide stabilizes the cysteine synthase complex mainly by decreasing the back rate of the isomerization step. Cysteine, the product of the OASS reaction and a SAT inhibitor, slightly affects the kinetics of cysteine synthase formation leading to destabilization of the complex; Haemophilus influenzae [Salsi 2010a]
- the enzyme is induced by Al3+. Cysteine synthase may be a key player during Al response/adaptation in rice; Oryza sativa [Yang 2007]
- the enzyme is involved in tellurite resistance. OASS is not essential for cysteine biosynthesis; Azospirillum brasilense, Azospirillum brasilense Sp7 [Ramirez 2006]
- the enzyme shows H2S synthesizing activity, cysteine synthase activity and also L-3-cyanoalanine synthase activity, EC 4.4.1.9; Caenorhabditis elegans [Qabazard 2013]
- the mitochondrial isozyme OAS-TL C accounts for less than 5% of total OAS-TL activity; Arabidopsis thaliana [Wawrzynska 2013]
- cysteine + CN- -> cyanoalanine + H2S (involved in cyanide metabolism during seed germination); Xanthium pennsylvanicum [Maruyama 1998]
- L-Cys + acetate -> ? (involved in mobilization of sulfide from cysteine for Fe-S cluster formation, significance in vivo unclear); Escherichia coli [Flint 1996]
- L-cysteine + dithiothreitol -> S-(2,3-hydroxy-4-thiobutyl)-L-cysteine + H2S (the side reaction of the enzyme seems to contribute massively to the total H2S release of higher plants at least at higher pH values); Arabidopsis sp. [Burandt 2002]
- O-acetyl-L-Ser + H2S -> L-Cys + acetate (Entamoeba histolytica, the causative agent of human amoebiasis, is essentially anaerobic, requiring a small amount of oxygen for growth. It cannot tolerate the higher concentration of oxygen present in human tissues or blood. However, during tissue invasion it is exposed to a higher level of oxygen, leading to oxygen stress. Cysteine, which is a vital thiol in Entamoeba histolytica, plays an essential role in its oxygen-defence mechanisms. The major route of cysteine biosynthesis in this parasite is the condensation of O-acetylserine with sulfide by the de novo cysteine-biosynthetic pathway, which involves cysteine synthase (EhCS) as a key enzyme); Entamoeba histolytica [Krishna 2007]
- O-acetyl-L-Ser + H2S -> L-Cys + acetate (OASTL activity regulates not only Cys de novo synthesis but also its homeostasis); Solanum tuberosum [Riemenschneider 2005]
- O-acetyl-L-Ser + H2S -> L-Cys + acetate (enzyme that catalyzes the final step in cysteine biosynthesis. Cysteine synthetase is a global regulator of the expression of genes involved in sulfur assimilation); Bacillus subtilis [Albanesi 2005]
- O-acetyl-L-Ser + isoxazolin-5-one -> ? (synthesis of precursor of neurotoxin beta-N-oxalyl-L-alpha,beta-diaminopropionic acid); Lathyrus sativus, Lathyrus odoratus [Ikegami 1996]
- O-acetyl-L-Ser + S2O32- -> S-sulfocysteine + ?; Escherichia coli, Escherichia coli BW25113 [Nakatani 2012]
- O-acetyl-L-Ser + sodium thiosulfate -> ?; Staphylococcus aureus, Staphylococcus aureus SH1000 [Lithgow 2004]
- O-acetyl-L-Ser + sulfide -> L-Cys + acetate; Arabidopsis thaliana, Saccharomyces cerevisiae, Neurospora crassa, Brassica rapa, Escherichia coli [Noji 2002, Thompson 1968, Byrne 1988]
- O-acetyl-L-Ser + sulfide -> L-Cys + acetate (activity varies between sulfur sources, enzyme formation regulated by L-Cys concentration); [Chlorella] fusca [Krauss 1987]
- O-acetyl-L-Ser + sulfide -> L-Cys + acetate (controlled by feedback inhibition, adaptively significant as sulfide removal mechanism); Paracoccus denitrificans [Burnell 1977]
- O-acetyl-L-Ser + sulfide -> L-Cys + acetate (enzyme transcription repressed by L-cystine, derepressed by limiting sulfide concentrations); Salmonella enterica subsp. enterica serovar Typhimurium [Byrne 1988]
- O-acetyl-L-Ser + sulfide -> L-Cys + acetate (final step in Cys synthesis); Spinacia oleracea, Salmonella enterica subsp. enterica serovar Typhimurium, Escherichia coli, Raphanus sativus, Methanosarcina thermophila [Noji 2002, Kredich 1971, Becker 1969, Tamura 1976, Borup 2000a, Borup 2000b]
- O-acetyl-L-Ser + sulfide -> L-Cys + acetate (functions as a Cys synthase rather than as a homocysteine synthase in vivo); Saccharomyces cerevisiae [Yamagata 1976a]
- O-acetyl-L-Ser + sulfide -> L-Cys + acetate (involved in glutathione formation); Datura inoxia [Kuske 1994]
- O-acetyl-L-Ser + sulfide -> L-Cys + acetate (involved in synthesis of antioxidants such as glutathione during fruit development); Capsicum annuum [Roemer 1992]
- O-acetyl-L-Ser + sulfide -> L-Cys + acetate (involved in thiosulfate assimilation); Salmonella enterica subsp. enterica serovar Typhimurium [Nakamura 1984]
- O-acetyl-L-Ser + sulfide -> L-Cys + acetate (key role in metabolism of S-containing amino acids); Saccharomyces cerevisiae [Yamagata 1974]
- O-acetyl-L-Ser + sulfide -> L-Cys + acetate (last step of assimilatory sulfate reduction); Spinacia oleracea, Synechococcus sp., Synechococcus sp. 6301, [Chlorella] fusca, Arabidopsis thaliana [Fankhauser 1979, Diessner 1981, Krauss 1987, Hell 1994]
- O-acetyl-L-Ser + sulfide -> L-Cys + acetate (repressed during growth with sulfide or thiosulfide as sulfur source); Rhodocyclus tenuis [Hensel 1983]
- O-acetyl-L-Ser + sulfide -> L-Cys + acetate (the cysteine synthase complex functions as a molecular sensor system that monitors the sulfur status of the cell and controls sulfate assimilation and cysteine synthesis according to the availability of sulfate); Arabidopsis thaliana [Mino 2003a]
- O-acetyl-L-serine + hydrogen sulfide -> L-cysteine + acetate; Escherichia coli, Leishmania braziliensis, Leishmania braziliensis MHOM/BR/75/M2904, Leucaena leucocephala, Microcystis aeruginosa, Staphylococcus aureus, Salmonella enterica subsp. enterica serovar Typhimurium, Glycine max, Haemophilus influenzae, Arabidopsis thaliana, Mycobacterium tuberculosis, Bacillus subtilis, Caenorhabditis elegans, Entamoeba histolytica, Escherichia coli W3110 / ATCC 27325, Salmonella enterica subsp. enterica serovar Typhimurium ATCC 700720, Chlorella sorokiniana, Chlorella sorokiniana 211/8 K, Brucella abortus, Lathyrus sativus [Claus 2005, Romero 2015, Yafuso 2014, Lu 2014, Campanini 2015, Nakamura 2015, Benoni 2016, Mori 2015, Poyraz 2013, Pieroni 2016, Salbitani 2014, Birke 2013, Wawrzynska 2013, Spyrakis 2013b, Qabazard 2013, Jain 2013, Chakraborty 2018]
- O3-acetyl-L-serine + hydrogen sulfide -> L-cysteine + acetate; Salmonella enterica subsp. enterica serovar Typhimurium, Salmonella enterica subsp. enterica serovar Typhimurium DW378, Acidithiobacillus ferrooxidans ATCC 23270, Haemophilus influenzae [Tai 2008a, Tai 2008b, Zheng 2009, Salsi 2010b, Ozaki 2008]
- O3-acetyl-L-serine + hydrogen sulfide -> L-cysteine + acetate (in the absence of sulfide O3-acetyl-L-serine reacts with the cofactor pyridoxal 5'-phosphate to alpha-aminoacrylate intermediate); Entamoeba histolytica [Chinthalapudi 2008]

References:
[Flint 1996] Flint, D.H.; Tuminello, J.F.; Miller, T.J. Studies on the synthesis of the Fe-S cluster of dihydroxy-acid dehydratase in escherichia coli crude extract. Isolation of O-acetylserine sulfhydrylases A and B and beta-cystathionase based on their ability to mobilize sulfur from cysteine and to participate in Fe-S cluster synthesis (1996), J. Biol. Chem., 271, 16053-16067.
[Burnell 1977] Burnell, J.N.; Whatley, F.R. Sulphur metabolism in Paracoccus denitrificans. Purification, properties and regulation of serine transacetylase, O-acetylserine sulphydrylase and beta-cystathionase (1977), Biochim. Biophys. Acta, 481, 246-265.
[Maruyama 1998] Maruyama, A.; Ishizawa, K.; Takagi, T.; Esashi, Y. Cytosolic beta-cyanoalanine synthase activity attributed to cysteine synthases in cocklebur seeds. Purification and characterization of cytosolic cysteine synthases (1998), Plant Cell Physiol., 39, 671-680.
[Noji 2002] Noji, M.; Saito, K. Molecular and biochemical analysis of serine acetyltransferase and cysteine synthase towards sulfur metabolic engineering in plants (2002), Amino Acids, 22, 231-243.
[Kredich 1971] Kredich, N.M.; Becker, M.A. Cysteine biosynthesis: serine transacetylase and O-acetylserine sulfhydrylase (1971), Methods Enzymol., 17 B, 459-470.
[Thompson 1968] Thompson, J.F.; Moore, D.P. Enzymatic synthesis of cysteine and S-methylcysteine in plant extracts (1968), Biochem. Biophys. Res. Commun., 31, 281-287.
[Becker 1969] Becker, M.A.; Kredich, N.M.; Tomkins, G.M. The purification and characterization of O-acetylserine sulfhydrylase-A from Salmonella typhimurium (1969), J. Biol. Chem., 244, 2418-2427.
[Yamagata 1974] Yamagata, S.; Takeshima, K.; Naiki, N. Evidence for the identity of O-acetylserine sulfhydrylase with O-acetylhomoserine sulfhydrylase in yeast (1974), J. Biochem., 75, 1221-1229.
[Tamura 1976] Tamura, G.; Iwasawa, T.; Masada, M.; Fukushima, K. Some properties of cysteine synthase from radish roots (1976), Agric. Biol. Chem., 40, 637-638.
[Yamagata 1976a] Yamagata, S.; Takeshima, K. O-Acetylserine and O-acetylhomoserine sulfhydrylase of yeast. Further purification and characterization as a pyridoxal enzyme (1976), J. Biochem., 80, 777-785.
[Fankhauser 1979] Fankhauser, H.; Brunold, C. Localization of O-acetyl-L-serine sulphydrylase in Spinacia oleracea L (1979), Plant Sci. Lett., 14, 185-192.
[Diessner 1981] Diessner, W.; Schmidt, A. Isoenzymes of cysteine synthase in the cyanobacterium Synechococcus 6301 (1981), Z. Pflanzenphysiol., 102, 57-68.
[Hensel 1983] Hensel, G.; Trueper, H.G. O-Acetylserine sulfhydrylase and S-sulfocysteine synthase activities of Rhodospirillum tenue (1983), Arch. Microbiol., 134, 227-232.
[Nakamura 1984] Nakamura, T.; Iwahashi, A.; Eguchi, Y. Enzymatic proof for the identity of the S-sulfocysteine synthase and cysteine synthase B of Salmonella typhimurium (1984), J. Bacteriol., 158, 1122-1127.
[Byrne 1988] Byrne, C.R.; Monroe, R.S.; Ward, K.A.; Kredich, N.M. DNA sequences of the cysK regions of Salmonella typhimurium and Escherichia coli and linkage of the cysK regions to ptsH (1988), J. Bacteriol., 170, 3150-3157.
[Krauss 1987] Krauss, F.; Schmidt, A. Sulfur sources for growth of Chlorella fusca and their influence on key enzymes of sulfur metabolism (1987), J. Gen. Microbiol., 133, 1209-1319.
[Roemer 1992] Roemer, S.; d'Harlingue, A.; Camara, B.; Schantz, R.; Kuntz, M. Cysteine synthase from Capsicum annuum chromoplasts. Characterization and cDNA cloning of an up-regulated enzyme during fruit development (1992), J. Biol. Chem., 267, 17966-17970.
[Hell 1994] Hell, R.; Bork, C.; Bogdanova, N.; Frolov, I.; Hauschild, R. Isolation and characterization of two cDNAs encoding for compartment specific isoforms of O-acetylserine (thiol) lyase from Arabidopsis thaliana (1994), FEBS Lett., 351, 257-262.
[Kuske 1994] Kuske, C.R.; Ticknor, L.O.; Guzman, E.; Gurley, L.R.; Valdez, J.G.; Thompson, M.E.; Jackson, P.J. Purification and characterization of O-acetylserine sulfhydrylase isoenzymes from Datura innoxia (1994), J. Biol. Chem., 269, 6223-6232.
[Rolland 1996] Rolland, N.; Ruffet, M.L.; Job, D.; Douce, R.; Droux, M. Spinach chloroplast 0-acetylserine (thiol)-lyase exhibits two catalytically non-equivalent pyridoxal-5 -phosphate-containing active sites (1996), Eur. J. Biochem., 236, 272-282.
[Burkhard 1998] Burkhard, P.; Rao, G.S.J.; Hohenester, E.; Schnackerz, K.D.; Cook, P.F.; Jansonius, J.N. Three-dimensional structure of O-acetylserine sulfhydrylase from Salmonella typhimurium (1998), J. Mol. Biol., 283, 121-133.
[Tai 1993] Tai, C.H.; Nalabolu, S.R.; Jacobson, T.M.; Minter, D.E.; Cook, P.F. Kinetic mechanisms of the A and B isozymes of O-acetylserine sulfhydrylase from Salmonella typhimurium LT-2 using the natural and alternative reactants (1993), Biochemistry, 32, 6433-6442.
[Schnackerz 1995] Schnackerz, K.D.; Tai, C.H.; Simmons, J.W.; Jacobson, T.M.; Rao, G.S.J.; Cook, P.F. Identification and spectral characterization of the external aldimine of the O-acetylserine sulfhydrylase reaction (1995), Biochemistry, 34, 12152-12160.
[Ikegami 1996] Ikegami, F.; Kamiya, M.; Kuo, Y.H.; Lambein, F.; Murakoshi, I. Enzymatic synthesis of two isoxazolylalanine isomers by cysteine synthases in Lathyrus species (1996), Biol. Pharm. Bull., 19, 1214-1215.
[Romero 2001] Romero, L.C.; Dominguez-Solis, J.R.; Gutierrez-Alcala, G.; Gotor, C. Salt regulation of O-acetylserine(thiol)lyase in Arabidopsis thaliana and increased tolerance in yeast (2001), Plant Physiol. Biochem., 39, 643-647.
[Borup 2000a] Borup, B.; Ferry, J.G. Cysteine biosynthesis in the Archaea: Methanosarcina thermophila utilizes O-acetylserine sulfhydrylase (2000), FEMS Microbiol. Lett., 189, 205-210.
[Mino 2003a] Mino, K.; Ishikawa, K. Characterization of a novel thermostable O-acetylserine sulfhydrylase from Aeropyrum pernix K1 (2003), J. Bacteriol., 185, 2277-2284.
[Borup 2000b] Borup, B.; Ferry, J.G. O-Acetylserine sulfhydrylase from Methanosarcina thermophila (2000), J. Bacteriol., 182, 45-50.
[Burandt 2002] Burandt, P.; Schmidt, A.; Papenbrock, J. Three O-acetyl-L-serine(thiol)lyase isoenzymes from Arabidopsis catalyse cysteine synthesis and cysteine desulfuration at different pH values (2002), J. Plant Physiol., 159, 111-119.
[Omura 2003] Omura, H.; Kuroda, M.; Kobayashi, M.; Shimizu, S.; Yoshida, T.; Nagasawa, T. Purification, characterization and gene cloning of thermostable O-acetyl-L-serine sulfhydrylase forming b-cyano-L-alanine (2003), J. Biosci. Bioeng., 95, 470-475.
[Claus 2005] Claus, M.T.; Zocher, G.E.; Maier, T.H.; Schulz, G.E. Structure of the O-acetylserine sulfhydrylase isoenzyme CysM from Escherichia coli (2005), Biochemistry, 44, 8620-8626.
[Chronis 2003] Chronis, D.; Krishnan, H.B. Sulfur assimilation in soybean: molecular cloning and characterization of O-acetylserine (thiol) lyase (cysteine synthase) (2003), Crop Sci., 43, 1819-1827.
[Lithgow 2004] Lithgow, J.K.; Hayhurst, E.J.; Cohen, G.; Aharonowitz, Y.; Foster, S.J. Role of a cysteine synthase in Staphylococcus aureus (2004), J. Bacteriol., 186, 1579-1590.
[Wirtz 2004] Wirtz, M.; Droux, M.; Hell, R. O-acetylserine (thiol) lyase: an enigmatic enzyme of plant cysteine biosynthesis revisited in Arabidopsis thaliana (2004), J. Exp. Bot., 55, 1785-1798.
[Liszewska 2005] Liszewska, F.; Gaganidze, D.; Sirko, A. Isolation of Nicotiana plumbaginifolia cDNAs encoding isoforms of serine acetyltransferase and O-acetylserine (thiol) lyase in a yeast two-hybrid system with Escherichia coli cysE and cysK genes as baits (2005), Acta Biochim. Pol., 52, 117-128.
[Krishna 2007] Krishna, C.; Jain, R.; Kashav, T.; Wadhwa, D.; Alam, N.; Gourinath, S. Crystallization and preliminary crystallographic analysis of cysteine synthase from Entamoeba histolytica (2007), Acta Crystallogr. Sect. F, F63, 512-515.
[Chattopadhyay 2007] Chattopadhyay, A.; Meier, M.; Ivaninskii, S.; Burkhard, P.; Speroni, F.; Campanini, B.; Bettati, S.; Mozzarelli, A.; Rabeh, W.M.; Li, L.; Cook, P.F. Structure, mechanism, and conformational dynamics of O-acetylserine sulfhydrylase from Salmonella typhimurium: comparison of A and B isozymes (2007), Biochemistry, 46, 8315-8330.
[Ramirez 2006] Ramirez, A.; Castaneda, M.; Xiqui, M.L.; Sosa, A.; Baca, B.E. Identification, cloning and characterization of cysK, the gene encoding O-acetylserine (thiol)-lyase from Azospirillum brasilense, which is involved in tellurite resistance (2006), FEMS Microbiol. Lett., 261, 272-279.
[Albanesi 2005] Albanesi, D.; Mansilla, M.C.; Schujman, G.E.; de Mendoza, D. Bacillus subtilis cysteine synthetase is a global regulator of the expression of genes involved in sulfur assimilation (2005), J. Bacteriol., 187, 7631-7638.
[Yamaguchi 2006] Yamaguchi, Y.; Nakamura, T.; Tatsumi, Y.; Nakamura, K.; Sano, H. Efficient assimilation of sulfide by transgenic rice plants over-expressing a rice cysteine synthase (2006), Plant Biotechnol., 23, 117-122.
[Riemenschneider 2005] Riemenschneider, A.; Riedel, K.; Hoefgen, R.; Papenbrock, J.; Hesse, H. Impact of reduced O-acetylserine(thiol)lyase isoform contents on potato plant metabolism (2005), Plant Physiol., 137, 892-900.
[Yang 2007] Yang, Q.; Wang, Y.; Zhang, J.; Shi, W.; Qian, C.; Peng, X. Identification of aluminum-responsive proteins in rice roots by a proteomic approach: cysteine synthase as a key player in Al response (2007), Proteomics, 7, 737-749.
[Tai 2008a] Tai, C.H.; Rabeh, W.M.; Guan, R.; Schnackerz, K.D.; Cook, P.F. Role of histidine-152 in cofactor orientation in the PLP-dependent O-acetylserine sulfhydrylase reaction (2008), Arch. Biochem. Biophys., 472, 115-125.
[Tai 2008b] Tai, C.H.; Rabeh, W.M.; Guan, R.; Schnackerz, K.D.; Cook, P.F. Effect of mutation of lysine-120, located at the entry to the active site of O-acetylserine sulfhydrylase-A from Salmonella typhimurium (2008), Biochim. Biophys. Acta, 1784, 629-637.
[Feldman-Salit 2009] Feldman-Salit, A.; Wirtz, M.; Hell, R.; Wade, R.C. A mechanistic model of the cysteine synthase complex (2009), J. Mol. Biol., 386, 37-59.
[Chinthalapudi 2008] Chinthalapudi, K.; Kumar, M.; Kumar, S.; Jain, S.; Alam, N.; Gourinath, S. Crystal structure of native O-acetyl-serine sulfhydrylase from Entamoeba histolytica and its complex with cysteine: structural evidence for cysteine binding and lack of interactions with serine acetyl transferase (2008), Proteins, 72, 1222-1232.
[Brzywczy 2007] Brzywczy, J.; Natorff, R.; Sie?ko, M.; Paszewski, A. Multiple fungal enzymes possess cysteine synthase activity in vitro (2007), Res. Microbiol., 158, 428-436.
[Ning 2010] Ning, H.; Zhang, C.; Yao, Y.; Yu, D. Overexpression of a soybean O-acetylserine (thiol) lyase-encoding gene GmOASTL4 in tobacco increases cysteine levels and enhances tolerance to cadmium stress (2010), Biotechnol. Lett., 32, 557-564.
[Zheng 2009] Zheng, C.; Nie, L.; Qian, L.; Wang, Z.; Liu, G.; Liu, J. K30, H150, and H168 Are Essential Residues for Coordinating Pyridoxal 5-Phosphate of O-Acetylserine Sulfhydrylase from Acidithiobacillus ferrooxidans (2009), Curr. Microbiol., 60, 461-465.
[Kumaran 2009] Kumaran, S.; Yi, H.; Krishnan, H.B.; Jez, J.M. Assembly of the cysteine synthase complex and the regulatory role of protein-protein interactions (2009), J. Biol. Chem., 284, 10268-10275.
[Salsi 2010a] Salsi, E.; Campanini, B.; Bettati, S.; Raboni, S.; Roderick, S.L.; Cook, P.F.; Mozzarelli, A. A two-step process controls the formation of the bienzyme cysteine synthase complex (2010), J. Biol. Chem., 285, 12813-12822.
[Salsi 2010b] Salsi, E.; Bayden, A.S.; Spyrakis, F.; Amadasi, A.; Campanini, B.; Bettati, S.; Dodatko, T.; Cozzini, P.; Kellogg, G.E.; Cook, P.F.; Roderick, S.L.; Mozzarelli, A. Design of O-acetylserine sulfhydrylase inhibitors by mimicking nature (2010), J. Med. Chem., 53, 345-356.
[Zhang 2008b] Zhang, C.; Meng, Q.; Zhang, M.; Huang, F.; Gai, J.; Yu, D. Characterization of O-acetylserine(thiol)lyase-encoding genes reveals their distinct but cooperative expression in cysteine synthesis of soybean [Glycine max (L.) Merr.] (2008), Plant Mol. Biol. Rep., 26, 277-291.
[Ozaki 2008] Ozaki, S.; Yoshiya, M. Mutagenesis of arginine-186 located on a helix interacting with pyridoxal 5'-phosphate in O-acetylserine sulfhydrylase (2008), Asian J. Biochem., 3, 351-358.
[Uda 2013] Uda, N.; Matoba, Y.; Kumagai, T.; Oda, K.; Noda, M.; Sugiyama, M . Establishment of an in vitro D-cycloserine-synthesizing system by using O-ureido-L-serine synthase and D-cycloserine synthetase found in the biosynthetic pathway (2013), Antimicrob. Agents Chemother., 57, 2603-2612.
[Bogicevic 2012] Bogicevic, B.; Berthoud, H.; Portmann, R.; Meile, L.; Irmler, S. CysK from Lactobacillus casei encodes a protein with O-acetylserine sulfhydrylase and cysteine desulfurization activity (2012), Appl. Microbiol. Biotechnol., 94, 1209-1220.
[Tian 2010] Tian, H.; Guan, R.; Salsi, E.; Campanini, B.; Bettati, S.; Kumar, V.P.; Karsten, W.E.; Mozzarelli, A.; Cook, P.F. Identification of the structural determinants for the stability of substrate and aminoacrylate external Schiff bases in O-acetylserine sulfhydrylase-A (2010), Biochemistry, 49, 6093-6103.
[Spyrakis 2013a] Spyrakis, F.; Felici, P.; Bayden, A.S.; Salsi, E.; Miggiano, R.; Kellogg, G.E.; Cozzini, P.; Cook, P.F.; Mozzarelli, A.; Campanini, B. Fine tuning of the active site modulates specificity in the interaction of O-acetylserine sulfhydrylase isozymes with serine acetyltransferase (2013), Biochim. Biophys. Acta, 1834, 169-181.
[Jean Kumar 2013] Jean Kumar, V.U.; Poyraz, O.; Saxena, S.; Schnell, R.; Yogeeswari, P.; Schneider, G.; Sriram, D. Discovery of novel inhibitors targeting the Mycobacterium tuberculosis O-acetylserine sulfhydrylase (CysK1) using virtual high-throughput screening (2013), Bioorg. Med. Chem. Lett., 23, 1182-1186.
[Nakamura 2012] Nakamura, T.; Kawai, Y.; Kunimoto, K.; Iwasaki, Y.; Nishii, K.; Kataoka, M.; Ishikawa, K. Structural analysis of the substrate recognition mechanism in O-phosphoserine sulfhydrylase from the hyperthermophilic archaeon Aeropyrum pernix K1 (2012), J. Mol. Biol., 422, 33-44.
[Gotor 2013] Gotor, C.; Romero, L.C. S-sulfocysteine synthase function in sensing chloroplast redox status (2013), Plant Signal. Behav., 8, e23313.
[Nagpal 2012] Nagpal, I.; Raj, I.; Subbarao, N.; Gourinath, S. Virtual screening, identification and in vitro testing of novel inhibitors of O-acetyl-L-serine sulfhydrylase of Entamoeba histolytica (2012), PLoS ONE, 7, e30305.
[Nakatani 2012] Nakatani, T.; Ohtsu, I.; Nonaka, G.; Wiriyathanawudhiwong, N.; Morigasaki, S.; Takagi, H. Enhancement of thioredoxin/glutaredoxin-mediated L-cysteine synthesis from S-sulfocysteine increases L-cysteine production in Escherichia coli (2012), Microb. Cell Fact., 11, 62.
[Romero 2015] Romero, I.; Tellez, J.; Romanha, A.J.; Steindel, M.; Grisard, E.C. Upregulation of cysteine synthase and cystathionine beta-synthase contributes to Leishmania braziliensis survival under oxidative stress (2015), Antimicrob. Agents Chemother., 59, 4770-4781.
[Yafuso 2014] Yafuso, J.T.; Negi, V.S.; Bingham, J.P.; Borthakur, D. An O-acetylserine (thiol) lyase from Leucaena leucocephala is a cysteine synthase but not a mimosine synthase (2014), Appl. Biochem. Biotechnol., 173, 1157-1168.
[Lu 2014] Lu, M.; Xu, B.Y.; Zhou, K.; Cheng, W.; Jiang, Y.L.; Chen, Y.; Zhou, C.Z. Structural and biochemical analyses of Microcystis aeruginosa O-acetylserine sulfhydrylases reveal a negative feedback regulation of cysteine biosynthesis (2014), Biochim. Biophys. Acta, 1844, 308-315.
[Campanini 2015] Campanini, B.; Benoni, R.; Bettati, S.; Beck, C.M.; Hayes, C.S.; Mozzarelli, A. Moonlighting O-acetylserine sulfhydrylase: new functions for an old protein (2015), Biochim. Biophys. Acta, 1854, 1184-1193.
[Singh 2013] Singh, S.; Sablok, G.; Farmer, R.; Singh, A.K.; Gautam, B.; Kumar, S. Molecular dynamic simulation and inhibitor prediction of cysteine synthase structured model as a potential drug target for trichomoniasis (2013), BioMed Res. Int., 2013, 390920.
[Nakamura 2015] Nakamura, T.; Asai, S.; Nakata, K.; Kunimoto, K.; Oguri, M.; Ishikawa, K. Thermostability and reactivity in organic solvent of O-phospho-L-serine sulfhydrylase from hyperthermophilic archaeon Aeropyrum pernix K1 (2015), Biosci. Biotechnol. Biochem., 79, 1280-1286.
[Uda 2015] Uda, N.; Matoba, Y.; Oda, K.; Kumagai, T.; Sugiyama, M. The structural and mutational analyses of O-ureido-L-serine synthase necessary for D-cycloserine biosynthesis (2015), FEBS J., 282, 3929-3944.
[Benoni 2016] Benoni, R.; Pertinhez, T.A.; Spyrakis, F.; Davalli, S.; Pellegrino, S.; Paredi, G.; Pezzotti, A.; Bettati, S.; Campanini, B.; Mozzarelli, A. Structural insight into the interaction of O-acetylserine sulfhydrylase with competitive, peptidic inhibitors by saturation transfer difference-NMR (2016), FEBS Lett., 590, 943-953.
[Mori 2015] Mori, M.; Jeelani, G.; Masuda, Y.; Sakai, K.; Tsukui, K.; Waluyo, D.; Tarwadi, D.; Watanabe, Y.; Nonaka, K.; Matsumoto, A.; Omura, S.; Nozaki, T.; Shiomi, K. Identification of natural inhibitors of Entamoeba histolytica cysteine synthase from microbial secondary metabolites (2015), Front. Microbiol., 6, 962.
[Poyraz 2013] Poyraz, O.; Jeankumar, V.U.; Saxena, S.; Schnell, R.; Haraldsson, M.; Yogeeswari, P.; Sriram, D.; Schneider, G. Structure-guided design of novel thiazolidine inhibitors of O-acetyl serine sulfhydrylase from Mycobacterium tuberculosis (2013), J. Med. Chem., 56, 6457-6466.
[Pieroni 2016] Pieroni, M.; Annunziato, G.; Beato, C.; Wouters, R.; Benoni, R.; Campanini, B.; Pertinhez, T.A.; Bettati, S.; Mozzarelli, A.; Costantino, G. Rational design, synthesis, and preliminary structure-activity relationships of alpha-substituted-2-phenylcyclopropane carboxylic acids as inhibitors of Salmonella typhimurium O-acetylserine sulfhydrylase (2016), J. Med. Chem., 59, 2567-2578.
[Salbitani 2014] Salbitani, G.; Wirtz, M.; Hell, R.; Carfagna, S. Affinity purification of O-acetylserine(thiol)lyase from Chlorella sorokiniana by recombinant proteins from Arabidopsis thaliana (2014), Metabolites, 4, 629-639.
[Tahir 2013] Tahir, J.; Watanabe, M.; Jing, H.; Hunter, D.; Tohge, T.; Nunes-Nesi, A.; Brotman, Y.; Fernie, A.; Hoefgen, R.; Dijkwel, P. Activation of R-mediated innate immunity and disease susceptibility is affected by mutations in a cytosolic O-acetylserine (thiol) lyase in Arabidopsis (2013), Plant J., 73, 118-130.
[Birke 2013] Birke, H.; Heeg, C.; Wirtz, M.; Hell, R. Successful fertilization requires the presence of at least one major O-acetylserine(thiol)lyase for cysteine synthesis in pollen of Arabidopsis (2013), Plant Physiol., 163, 959-972.
[Wawrzynska 2013] Wawrzynska, A.; Kurzyk, A.; Mierzwinska, M.; Plochocka, D.; Wieczorek, G.; Sirko, A. Direct targeting of Arabidopsis cysteine synthase complexes with synthetic polypeptides to selectively deregulate cysteine synthesis (2013), Plant Sci., 207, 148-157.
[Spyrakis 2013b] Spyrakis, F.; Singh, R.; Cozzini, P.; Campanini, B.; Salsi, E.; Felici, P.; Raboni, S.; Benedetti, P.; Cruciani, G.; Kellogg, G.E.; Cook, P.F.; Mozzarelli, A. Isozyme-specific ligands for O-acetylserine sulfhydrylase, a novel antibiotic target (2013), PLoS ONE, 8, e77558.
[Qabazard 2013] Qabazard, B.; Ahmed, S.; Li, L.; Arlt, V.M.; Moore, P.K.; Stuerzenbaum, S.R. C. elegans aging is modulated by hydrogen sulfide and the sulfhydrylase/cysteine synthase cysl-2 (2013), PLoS ONE, 8, e80135.
[Jain 2013] Jain, S.; Afley, P.; Kumar, S. Immunological responses to recombinant cysteine synthase A of Brucella abortus in BALB/c mice (2013), World J. Microbiol. Biotechnol., 29, 907-913.
[Brunner 2017] Brunner, K.; Steiner, E.M.; Reshma, R.S.; Sriram, D.; Schnell, R.; Schneider, G. Profiling of in vitro activities of urea-based inhibitors against cysteine synthases from Mycobacterium tuberculosis (2017), Bioorg. Med. Chem. Lett., 27, 4582-4587 .
[Chakraborty 2018] Chakraborty, S.; Mitra, J.; Samanta, M.K.; Sikdar, N.; Bhattacharyya, J.; Manna, A.; Pradhan, S.; Chakraborty, A.; Pati, B.R. Tissue specific expression and in-silico characterization of a putative cysteine synthase gene from Lathyrus sativus L. (2018), Gene Expr. Patterns, 27, 128-134 .
[Noda 2016] Noda, M.; Nakamura, M.; Takamiya, R.; Tamura, T.; Ito, T.; Kodama, H. A spinach O-acetylserine(thiol)lyase homologue, SoCSaseLP, suppresses cysteine biosynthesis catalysed by other enzyme isoforms (2016), Biochim. Open, 2, 24-32 .
[Singh 2016] Singh, K.; Singh, K.P.; Equbal, A.; Suman, S.S.; Zaidi, A.; Garg, G.; Pandey, K.; Das, P.; Ali, V. Interaction between cysteine synthase and serine O-acetyltransferase proteins and their stage specific expression in Leishmania donovani (2016), Biochimie, 131, 29-44 .
[Benoni 2017a] Benoni, R.; De Bei, O.; Paredi, G.; Hayes, C.S.; Franko, N.; Mozzarelli, A.; Bettati, S.; Campanini, B. Modulation of Escherichia coli serine acetyltransferase catalytic activity in the cysteine synthase complex (2017), FEBS Lett., 591, 1212-1224 .
[Franko 2018] Franko, N.; Grammatoglou, K.; Campanini, B.; Costantino, G.; Jirgensons, A.; Mozzarelli, A. Inhibition of O-acetylserine sulfhydrylase by fluoroalanine derivatives (2018), J. Enzyme Inhib. Med. Chem., 33, 1343-1351 .
[Magalhaes 2018] Magalhaes, J.; Franko, N.; Annunziato, G.; Welch, M.; Dolan, S.K.; Bruno, A.; Mozzarelli, A.; Armao, S.; Jirgensons, A.; Pieroni, M.; Costantino, G.; Campanini, B. Discovery of novel fragments inhibiting O-acetylserine sulphhydrylase by combining scaffold hopping and ligand-based drug design (2018), J. Enzyme Inhib. Med. Chem., 33, 1444-1452 .
[Wang 2020] Wang, C.; Zheng, L.; Tang, Z.; Sun, S.; Ma, J.F.; Huang, X.Y.; Zhao, F.J. OASTL-A1 functions as a cytosolic cysteine synthase and affects arsenic tolerance in rice (2020), J. Exp. Bot., 71, 3678-3689 .
[Harun-Ur-Rashid 2018] Harun-Ur-Rashid, M.H.; Iwasaki, H.; Oogai, S.; Fukuta, M.; Parveen, S.; Hossain, M.A.; Anai, T.; Oku, H. Molecular characterization of cytosolic cysteine synthase in Mimosa pudica (2018), J. Plant Res., 131, 319-329 .
[Burton 2020] Burton, N.O.; Riccio, C.; Dallaire, A.; Price, J.; Jenkins, B.; Koulman, A.; Miska, E.A. Cysteine synthases CYSL-1 and CYSL-2 mediate C. elegans heritable adaptation to P. vranovensis infection (2020), Nat. Commun., 11, 1741 .
[Shen 2019] Shen, J.; Su, Y.; Zhou, C.; Zhang, F.; Zhou, H.; Liu, X.; Wu, D.; Yin, X.; Xie, Y.; Yuan, X. A putative rice l-cysteine desulfhydrase encodes a true L-cysteine synthase that regulates plant cadmium tolerance (2019), Plant Growth Regul., 89, 217-226 .
[Mueller 2017] Mueller, S.M.; Wang, S.; Telman, W.; Liebthal, M.; Schnitzer, H.; Viehhauser, A.; Sticht, C.; Delatorre, C.; Wirtz, M.; Hell, R.; Dietz, K.J. The redox-sensitive module of cyclophilin 20-3, 2-cysteine peroxiredoxin and cysteine synthase integrates sulfur metabolism and oxylipin signaling in the high light acclimation response (2017), Plant J., 91, 995-1014 .
[Singh 2017] Singh, K.; Ali, V.; Pratap Singh, K.; Gupta, P.; Suman, S.S.; Ghosh, A.K.; Bimal, S.; Pandey, K.; Das, P. Deciphering the interplay between cysteine synthase and thiol cascade proteins in modulating Amphotericin B resistance and survival of Leishmania donovani under oxidative stress (2017), Redox Biol., 12, 350-366 .
[Benoni 2017b] Benoni, R.; Beck, C.M.; Garza-Sanchez, F.; Bettati, S.; Mozzarelli, A.; Hayes, C.S.; Campanini, B. Activation of an anti-bacterial toxin by the biosynthetic enzyme CysK mechanism of binding, interaction specificity and competition with cysteine synthase (2017), Sci. Rep., 7, 8817 .